Relations of Homo sapiens ITK in NCI Pathway Interaction Database, through Pathway Commons
Pathway Commons derived these pairs by rule from the database's reactions. Any PMIDs belong to those reactions, and may not test the pair.

ITK catalyses a step that follows the step catalysed by PIP5K1A [PMID 1708307, 7612269, 8034732, 8125934, 8316840, 8632828 and 34 more]; PIP5K1B [PMID 1708307, 7612269, 8034732, 8125934, 8316840, 8632828 and 37 more]; PIP5K1C [PMID 1708307, 7612269, 8034732, 8125934, 8316840, 8632828 and 37 more].